Reaction: Veratryl alcohol + Glyoxal <-> Glycolaldehyde + Veratraldehyde (SABIO-RK)

Rhodococcus erythropolis: NDMA-dependent alcohol dehydrogenase (EC 1.1.99.36), P81747. Source: Nicotinoprotein (NADH-containing) alcohol dehydrogenase from Rhodococcus erythropolis DSM 1069: an efficient catalyst for coenzyme-independent oxidation of a broad spectrum of alcohols and the interconversion of alcohols and aldehydes (PMID 10784035).
  - Veratryl alcohol + Glyoxal => Glycolaldehyde + Veratraldehyde; rate law Allosteric feedback inhibition; pH 7, 20 °C; Km(Glyoxal) 0.242 M, concentration(Veratryl alcohol) 0.001 M, Vmax/Km(Glyoxal) 0.06667 s^-1 g^-1, Vmax 1.667e-05 mol s^-1 g^-1